CPXA-MONOMER (cpd29183) in ModelSEED biochemistry

Formed in:
- CPXR-MONOMER + PHOSPHO-CPXA <=> CPLX0-7748 + CPXA-MONOMER (rxn27768)
Consumed in:
- ATP + CPXA-MONOMER <=> ADP + PHOSPHO-CPXA (rxn27767)